Reaction: Ceramide + beta-D-galactose = a cerebroside + H2O
Not balanced or not checked.
Compounds:
- Ceramide (MNXM1105911; seedM:cpd00167), C19H36NO3*, charge 0, SMILES [*]C(=O)N[C@@H](CO)[C@H](O)/C=C/CCCCCCCCCCCCC
- beta-D-galactose (MNXM112; chebi:27667), C6H12O6, charge 0, SMILES OC[C@H]1O[C@@H](O)[C@H](O)[C@@H](O)[C@H]1O
- a cerebroside (MNXM96917; metacycM:Cerebrosides), C10H17NO8*2, charge 0, SMILES [*]C(=O)N[C@@H](CO[C@@H]1O[C@H](CO)C(O)[C@H](O)[C@H]1O)[C@@H]([*])O
- H2O (WATER; mnx:WATER), H2O, charge 0, SMILES [H]O[H]

The same reaction in each source database:
- ModelSEED: H2O + Cerebroside = Ceramide + beta D-Galactose

Names: D-galactosyl-N-acylsphingosine galactohydrolase; R03617; galactosylceramidase
EC numbers: 3.2.1.46 (galactosylceramidase)
Source identifiers: ModelSEED rxn02582
MetaNetX MNXR134374
